Curated chemical-gene interactions, Comparative Toxicogenomics Database
Organism: organism not stated

The compound results in decreased activity of protein:
- HIF1A (PMID 26351913)

The compound results in increased activity of protein:
- P2RX4 (PMID 21402096)

Effects on cell and tissue processes:
- the compound results in decreased NLS-bearing protein import into nucleus (PMID 26351913)
- the compound results in decreased positive regulation of protein import into nucleus (PMID 26351913)
- [the compound results in decreased positive regulation of protein import into nucleus] which affects the localization of HIF1A protein (PMID 26351913)

Compound: Ivermectin (MeSH D007559)
